# L-glutamate:oxygen oxidoreductase (deaminating)
KEGG reaction R00250

[Equation]
L-Glutamate + Oxygen + H2O <=> 2-Oxoglutarate + Ammonia + Hydrogen peroxide

[Compounds]
  H2O (C00001, H2O)
  Oxygen (C00007, O2)
  Ammonia (C00014, NH3)
  L-Glutamate (C00025, C5H9NO4)
  2-Oxoglutarate (C00026, C5H6O5)
  Hydrogen peroxide (C00027, H2O2)

[Substrate-product pairs]
  L-Glutamate / 2-Oxoglutarate (RC00006)
  Oxygen / Hydrogen peroxide (RC02755)
  Ammonia / L-Glutamate (RC02799)

[Enzymes]
  L-glutamate oxidase (EC 1.4.3.11)

[Cross-references]
  RHEA: 20731
